ARMC8 (Homo sapiens): relations recorded in Comparative Toxicogenomics Database
This database curates links between chemicals and genes. Its gene-to-gene pairs are inferred by rule, often only because both genes are linked to the same chemical, so the cited papers may not show a direct effect.

ARMC8 has its expression controlled by NOG [PMID 27188386].
ARMC8 has its state changed by ABCB1 [PMID 25728017, 28903495]; ALAD [PMID 16341691, 19515364, 20510440, 28903495, 30025905, 30081045]; ALDH2 [PMID 28212632, 28903495]; BACH1 [PMID 28903495, 36096218]; GCLM [PMID 25728017, 28903495]; GSTT1 [PMID 25728017, 28903495]; HECTD4 [PMID 28212632, 28903495]; MT2A [PMID 22005883, 28903495]; MYL2 [PMID 28212632, 28903495]; SLC11A2 [PMID 25483413, 28903495]; SLC4A7 [PMID 17687451, 28903495]; STIM1 [PMID 24953315, 28903495]; TRPC1 [PMID 24953315, 28903495]; VDR [PMID 19515364, 20692022, 23433214, 28903495].
ARMC8 is affected by (-)-demecolcine [PMID 23649840]; 4,4'-sulfonyldiphenol [PMID 31601247]; Arsenic Trioxide [PMID 20458559]; Vincristine [PMID 23649840]; aflatoxin B1 [PMID 30157460]; all-trans-retinoic acid [PMID 33167477]; aristolochic acid A [PMID 33212167]; benzo[a]pyrene [PMID 20064835, 22228805, 26238291]; benzo[a]pyrene diol epoxide I [PMID 19150397, 26238291]; copper(II) sulfate [PMID 19549813]; crotonaldehyde [PMID 20471460]; cyclosporin A [PMID 25562108]; dicrotophos [PMID 28302478]; dorsomorphin [PMID 27188386]; doxorubicin [PMID 29803840]; formaldehyde [PMID 20655997]; hydrogen peroxide [PMID 18951874]; irinotecan [PMID 18927307]; ivermectin [PMID 32959892]; lead(0) [PMID 28903495]; methyl methanesulfonate [PMID 23649840]; methylmercury chloride [PMID 28001369]; phenylmercury acetate [PMID 26272509, 27188386]; sunitinib [PMID 31533062]; testosterone [PMID 33359661].
ARMC8 is affected by theophylline [PMID 18951874]; trichostatin A [PMID 24935251, 26272509, 27188386]; valproic acid [PMID 23179753, 24935251, 25192806, 25979313, 26272509, 27188386 and 1 more].